Pyruvate metabolism

Organism: Cryptosporidium muris RN66
Source: Library of Apicomplexan Metabolic Pathways (LAMP)

Enzymes:
- Alcohol dehydrogenase; EC Number: 1.1.1.1; Gene id: CMU_025650
- Bifunctional alcohol dehydrogenase/ aldehyde dehydrogenase; EC Number: 1.1.1.1; 1.2.1.3; Gene id: CMU_025660
- 3-hydroxybutyryl-CoA dehydrogenase; EC Number: 1.1.1.35; Gene id: CMU_038420
- Acetoacetyl-CoA reductase; EC Number: 1.1.1.36; Gene id: CMU_017270
- Malate dehydrogenase; EC Number: 1.1.1.37; Gene id: CMU_006400
- Malate dehydrogenase(oxaloacetate-decarboxylating); EC Number: 1.1.1.40; Gene id: CMU_041140
- Pyruvate dehydrogenase (NADP(+)); EC Number: 1.2.1.51; Gene id: CMU_012830
- Peptide a-N-acetyltransferase; EC Number: 2.3.1.88; Gene id: CMU_029450
- Peptide a-N-acetyltransferase; EC Number: 2.3.1.88; Gene id: CMU_038750
- Pyruvate decarboxylase; EC Number: 4.1.1.1; Gene id: CMU_023100
- Phosphoenolpyruvate carboxylase; EC Number: 4.1.1.31; Gene id: CMU_031720
- Acetate-CoA ligase/Acetyl-CoA synthetase; EC Number: 6.2.1.1; 6.2.1.13; Gene id: CMU_019880

The Cryptosporidia pathway of Pyruvate metabolism differs from the pathway of Plasmodium falciparum and Toxoplasma gondii in many aspects. The main differences between Cryptosporidia and Toxoplasma are the absence of pyruvate dehydrogenase complex and the inability to synthesise alanine from pyruvate, which is also absent in Plasmodium species. The pathway of pyruvate metabolism in Cryptosporidia has four separate components.
- Pyruvate oxidation into acetyl-CoA – In most eukaryotes, this oxidation is catalysed by the multi-protein pyruvate dehydrogenase complex localised generally to mitochondria and to apicoplast in Plasmodium and Coccidian species. This complex is absent in Cryptosporidia as is the relic plastid apicoplast. Some eukaryotes that lack mitochondria and pyruvate dehydrogenase complex possess oxygen -sensitive pyruvate:ferredoxin oxidoreductase (PFO). Alternatively, pyruvate:NADP(+) oxidoreductase is present in Cryptosporidium species and Euglena gracilis
. The enzyme of E. gracilis possess a mitochondrial transit peptide followed by an N-terminal PFO domain and C-terminal NADPH-cytochrome P450 reductase (CPR) domain. This suggests that this enzyme localises to mitochondria in the facultative anaerobe. In Cryptosporidium parvum, the mitochondrial transit peptide is absent, whereas the fused PFO and CPR domains are present [1]. The expression of the entire fusion protein was observed in C. parvum sporozoites and the protein localises to cytosol rather than the mitosome [2]. - Anaplerotic (filling up) reactions – As the intermediates of citrate cycle are used up in biosynthetic reactions, oxaloacetate will be used up and need to be replenished. The enzymes PEP carboxykinase (both Toxoplasma and Plasmodium), PEP carboxylase (Plasmodium and Cryptosporidia) and pyruvate carboxylase (Toxoplasma) catalyse synthesis of oxaloacetate. Of these, the first two do not require energy source as they break energy rich phosphoenolpyruvate, whereas last enzyme require energy in the form of ATP. Although TCA cycle is only present in Cryptosporidium muris and absent in C. parvum and Cryptosporidium hominis, the oxaloacetate synthesised can be converted to malate with the action of malate dehydrogenase. Malate dehydrogenase is present in Plasmodium, Toxoplasma and Cryptosporidium species. The enzyme, malate dehydrogenase (decarboxylating) is only present in Cryptosporidia and absent in other Apicomplexa and decarboxylates malate to pyruvate. All these enzymatic activities were characterised in the C. parvum oocysts previously [3].
- Acetyl-CoA synthase and acetyltransferases - Acetyl-CoA synthase, acetate-CoA ligase, acetoacetyl-CoA reductase and peptide alpha-N-acetyltransferase are the other enzymes of this pathway present in Toxoplasma, Plasmodium and Cryptosporidium species. The enzyme acetyl-CoA C-acetyltransferase is present in first two and missing in the gene models of Cryptosporidium species
- Fermentation reactions – The genes coding for the enzymes pyruvate decarboxylase, bifunctional aldehyde/alcohol dehydrogenase and alcohol dehydrogenase are present in Cryptosporidia genomes and absent in other apicomplexan genomes.

Sources and fates of metabolites:
- substrate Phosphoenolpyruvate, from Glycolysis
- product Malate, used in Host
- substrate Pyruvate, from Glycolysis
- product Ethanol, used in Host
- substrate Acetyl-CoA, from Tricarboxylic acid (TCA) cycle
- product Acetyl-CoA, used in Fatty acid elongation in the cytosol, Fatty acid elongation in the ER
